Pathway figure: Characterization of the Phytochemical Composition and Bioactivities of Anacyclus maroccanus Ball. and Anacyclus radiatus Loisel Aerial Parts: Preliminary Evidence for the Possible Development of Moroccan Plants
Paper: Characterization of the Phytochemical Composition and Bioactivities of Anacyclus maroccanus Ball. and Anacyclus radiatus Loisel Aerial Parts: Preliminary Evidence for the Possible Development of Moroccan Plants. Saida Sissi, et al. Molecules. 2022 Feb;27(3):692. PMC8839974, F10

Caption: Components-targets analysis highlighting the putative interactions between the extracts’ phytochemicals and bacterial proteins. (A) The KEGG analysis conducted on E. coli via the platform STITCH showed the potential influence of benzoic acid and coumaric acid on the bacterial pathways KEGG00360 (phenylalanine metabolism) and KEGG01220 (degradation of aromatic compounds). (B) The components-targets analysis conducted on T. rubrum showed putative interactions of quercetin, cinnamic acid, and benzoic with different dermatophytes enzymes, without identifying any discrete metabolic pathway affected by the aforementioned phytochemicals.
